wax esters biosynthesis I

Organisms with evidence: Simmondsia chinensis
Source: MetaCyc

Steps:
1. a long-chain fatty acyl-CoA + 2 NADPH + 2 H+ => a long-chain fatty alcohol + coenzyme A + 2 NADP+ (EC 1.2.1.84; RXN-9344)
   enzyme: fatty acyl reductase [Tetrahymena thermophila SB210], encoded by TTHERM_00221020 (I7LW01); located in peroxisome
   enzyme: alcohol-forming fatty acyl-CoA reductase [Bombyx mori], encoded by FAR (Q7YTA9)
   enzyme: long-chain acyl-CoA reductase [Homo sapiens], encoded by FAR1 (UNQ2423/PRO4981); located in peroxisomal membrane
   enzyme: alcohol-forming fatty acyl-CoA reductase [Simmondsia chinensis], encoded by FAR (Q9XGY7)
   enzyme: alcohol-forming fatty acyl-CoA reductase [Arabidopsis thaliana], encoded by FAR2 (At3g11980)
2. a long-chain fatty acyl-CoA + a long-chain fatty alcohol => coenzyme A + a long-chain alcohol--long-chain acyl wax ester (EC 2.3.1.75; 2.3.1.75-RXN)
   enzyme: acyl-CoA:long-chain-alcohol O-acyltransferase [Petunia x hybrida], encoded by WS1 (A3QME3)
   enzyme: wax synthase [Simmondsia chinensis], encoded by WS (Q9XGY6)
   enzyme: long-chain-alcohol O-fatty-acyltransferase [Acinetobacter sp. ADP1], encoded by atfA (ACIAD0832)

Genes (7): TTHERM_00221020, FAR, FAR1, FAR2, WS1, WS, atfA

Identifier: PWY-5884
Synonyms: jojoba wax biosynthesis; liquid seed wax biosynthesis
Pathway class: Fatty Acid and Lipid Biosynthesis
Expected taxonomic range: Simmondsia
References: PMID 15220349, 10712527, 8742713, 10712526

Summary:
Seeds of the desert shrub jojoba (Simmondsia chinensis) contain an unique wax, composed of esters of long-chain fatty acids (18:1, 20:1, 22:1) and long-chain alcohols. It is unique among higher plants in that the seed stores lipids in the form of liquid wax [PMID 10712527].

The waxes are produced in developing embryos during seed formation. The commercial interest in cultivating this plant for industrial and pharmaceutical use of its wax has lead to the identification of the biosynthetic pathways and some genes have been cloned. Transgenic technology has enabled the engineering of these genes into other plants with promising results. Several U.S patents exists for the enzymes of this pathway, given their potential use in industry [PMID 8742713].

This pathway is carried forward by an alcohol-forming fatty acyl-CoA reductase (FAR) that is part of the integral membrane. This enzyme carries out the reduction of fatty acyl-CoA to a fatty alcohol by a four-electron transfer [PMID 10712526]. NADH or NADPH are used as cofactors, and the reaction proceeds through an aldehyde intermediate that is not released from the active site. These enzymes are distinct from other soluble FAR's that carry out the reduction in a two step electron transfer, the first yields an aldehyde and a second step is involved in the formation of an alcohol.

Jojoba wax synthase shares protein sequence identity with seven Arabidopsis genes, though none have been isolated yet. Co-expression of the enzyme complement of jojoba KCS, FAR and WS in transgenic Arabidopsis plants resulted in the production of large amounts of wax in the seeds [Lassner99]. Wax monoester production in mammals seems to be carried out by enzymes that do not resemble the plant wax synthases described in this pathway (based on the cloning and characterization of wax synthase from mouse preputial glands) [PMID 15220349].
